LYN (v-yes-1 Yamaguchi sarcoma viral related oncogene homolog)
Signalling relations curated in SPIKE. Organism: Homo sapiens.

- Member of: Src kinases (family)
- Upstream: CBL inhibits (-) LYN by ubiquitination [Shao 2004, PMID 15304502]
- Upstream: LYN activates (+) LYN by phosphorylation [Ogimoto 2004, PMID 15148289]
- Upstream: CASP9 inhibits (-) LYN by proteolytic processing [Luciano 2003, PMID 12586738]
- Upstream: CASP7 inhibits (-) LYN by proteolytic processing [Luciano 2003, PMID 12586738]
- Downstream: LYN activates (+) DOK1 by phosphorylation [Liang 2002, PMID 11825908]
- Downstream: LYN activates (+) KIT by phosphorylation [Liang 2002, PMID 11825908]
- Downstream: LYN activates (+) NEDD9 by phosphorylation [Mani 1997, PMID 9020138]
- Downstream: LYN activates (+) HCLS1 by phosphorylation [Yamanashi 1993, PMID 7682714]
- Downstream: LYN activates (+) BCAR1 by phosphorylation [Mani 1997, PMID 9020138]
- Downstream: LYN activates (+) LYN by phosphorylation [Ogimoto 2004, PMID 15148289]
- Downstream: LYN activates (+) LIME1 by phosphorylation [Ahn 2006, PMID 16249387]
- Downstream: LYN activates (+) CD79B by phosphorylation [Rolli 2002, PMID 12453414]
- Downstream: LYN activates (+) ITPR1 by phosphorylation [Yokoyama 2002, PMID 11782428]
- Downstream: LYN activates (+) BTK by phosphorylation [Rawlings 1996, PMID 8629002]
- Downstream: LYN activates (+) CD19 by phosphorylation [Fujimoto 2000, PMID 10933394]
- Downstream: LYN activates (+) GAB2 by phosphorylation [Maus 2009, PMID 18950707]
- Downstream: LYN activates (+) CD79A by phosphorylation [Gaul 2000, PMID 10748115]
- Downstream: LYN activates (+) CD22 by phosphorylation [Cornall 1998, PMID 9586639]
- Downstream: LYN activates (+) SYK by phosphorylation [Kurosaki 1994, PMID 7513017]
- Downstream: LYN activates (+) CSF2RB by phosphorylation [Stafford 2002, PMID 11823534]
- Downstream: LYN activates (+) IL5RA by phosphorylation [Stafford 2002, PMID 11823534]
- Downstream: LYN activates (+) MAPK3 by phosphorylation [Wei 2000, PMID 11131153]
- Interacts with: RASA1 [PMID 8395016]; PTPRC [PMID 7525568]; BCAR1 [PMID 9020138]; CD19 [PMID 15187135]; DNM2 [PMID 16556602]; PLCG2 [PMID 8395016]; IL5RA [PMID 11823534]; PTK2 [PMID 11389892]; MAPK3 [PMID 11131153]; IL2RB [PMID 1557373]; CD22 (Y2H) [PMID 17145710]; CDK4 (Y2H) [PMID 17145710, 17353931]; CSF2RB [PMID 7722458]; CBL [PMID 8621719]; ADAM15 [PMID 16374509]; PAK2 [PMID 16374509]; EGFR (Y2H) [PMID 17145710]; LIME1 [PMID 16249387]; SHC1 [PMID 7516469]; CDKN1B (Y2H) [PMID 17145710]; MAP3K3 (Y2H) [PMID 14743216, 17145710]; KHDRBS1 (Y2H) [PMID 7516469, 17145710]; HCLS1 (IP) [PMID 15795233, 16713569]; SPHK2 (Y2H) [PMID 17145710]; CSNK2B (IP) [PMID 14667819, 16713569]
- Interacts with: CD79A [PMID 1506682]; BANK1 [PMID 11782428]; TRIP10 (Y2H) [PMID 12456510]; KIT [PMID 9341198]; IL6ST [PMID 9406996]; UNC119 [PMID 12496276]